Possible Homo sapiens genes, matched automatically to the figure's text: CCDC26, IGF1R, MDM2

Caption: (A) CCDC26 knockout upregulates the expression of C-KIT and IGF-1R in IM-resistant GISTs. (B) Additive antiproliferative and proapoptotic effects are obtained after the combined inhibition of IR and KIT in IM-resistant GIST cells. (C) Upregulation of IGF-1R leads to drug resistance through the PI3K/AKT/MDM2 signaling pathway.
Paper: Advances in the research of the mechanism of secondary resistance to imatinib in gastrointestinal stromal tumors. Xiangchen Hu, et al. Front Oncol. 2022;12:933248. PMC9485670, F2
Pathway figure: Advances in the research of the mechanism of secondary resistance to imatinib in gastrointestinal stromal tumors
